MNXR187272: blasticidin-S deaminase

Reaction: NH4(+) = blasticidin S + H2O
Not balanced or not checked.
Compounds:
- NH4(+) (MNXM729302; chebi:28938), H4N, charge 1, SMILES [H][N+]([H])([H])[H]
- blasticidin S (MNXM736289; chebi:57289), C17H27N8O5, charge 1, SMILES CN(CC[C@H]([NH3+])CC(=O)N[C@H]1C=C[C@H](N2C=CC(N)=NC2=O)O[C@@H]1C(=O)[O-])C(N)=[NH2+]
- H2O (WATER; mnx:WATER), H2O, charge 0, SMILES [H]O[H]
EC numbers: 3.5.4.23 (blasticidin-S deaminase)

The same reaction in each source database:
- ModelSEED rxn47111: H2O + H+ + Blasticidin S = NH3
